Text mining of the figure suggests these Homo sapiens genes: KEAP1, RXRA, CUL3

Caption: The schematic diagram of Nrf2 and Keap1 domain structure: Nrf2, is a transcription factor characterized by multiple functional domains, including Neh2, Neh4, Neh5, Neh6, Neh7, Neh1, and Neh3. Neh2 interacts with the Kelch domain of Keap1 through DLG and ETGE motifs, while Neh4, Neh5, and Neh3 engage with co-activators to enhance transcriptional activity. Neh7 serves as a negative regulatory domain, and Neh6 is critical for the recognition of Nrf2 by GSK-3/β-TrCP, facilitating its degradation via the ubiquitin-proteasome pathway. Neh1 is responsible for binding to DNA, thereby regulating gene expression. Keap1, contains several functional domains, including the N-terminal region (NTR), BTB, IVR, Kelch domain, and CTR. Keap1 interacts with Nrf2 through its Kelch domain and mediates Nrf2 ubiquitination via CUL3, leading to its degradation. The BTB domain binds to CUL3 and promotes the dimerization of Keap1, thereby forming an effective ubiquitin ligase complex
Paper: The NRF-2/HO-1 Signaling Pathway: A Promising Therapeutic Target for Metabolic Dysfunction-Associated Steatotic Liver Disease. Na Li, et al. J Inflamm Res. 2024;17(NA). PMC11542495, F1
Pathway figure: Schematic diagram of Nrf2 and Keap1 domain structure: Nrf2, is a transcription factor characterized by multiple functional domains, including Neh2, Neh4, Neh5, Neh6, Neh7, Neh1, and Neh3
